Receptor: RXRB+CRABP2
Organism: Homo sapiens

Ligands in cell-cell communication lists:
1. RA (made or released through ALDH1A1+ALDH1A1): listed by CellChatDB v2; RA signalling; non-protein signaling
2. RA (made or released through ALDH1A2): listed by CellChatDB v2; RA signalling; non-protein signaling
3. RA (made or released through ALDH1A3): listed by CellChatDB v2; RA signalling; non-protein signaling
4. atRetinoicAcid (made or released through ALDH1A1): listed by CellPhoneDB v5; Signaling by Retinoic Acid; ligand-receptor
5. atRetinoicAcid (made or released through ALDH1A2): listed by CellPhoneDB v5; Signaling by Retinoic Acid; ligand-receptor
6. atRetinoicAcid (made or released through ALDH1A3): listed by CellPhoneDB v5; Signaling by Retinoic Acid; ligand-receptor